A KEGG ortholog group

The ortholog described above: polyamine:H+ symporter
KEGG ortholog K16262
Symbol: PHS, POT1
